MNXR185548: reaction in the MetaNetX namespace

Reaction: L-leucine + N-acetyldemethylphosphinothricinyl-L-alanyl-[PhsB non-ribosomal peptide synthase] + ATP = diphosphate + AMP
Not balanced or not checked.
Compounds:
- L-leucine (MNXM1106761; chebi:57427), C6H13NO2, charge 0, SMILES CC(C)C[C@H]([NH3+])C(=O)[O-]
- N-acetyldemethylphosphinothricinyl-L-alanyl-[PhsB non-ribosomal peptide synthase] (MNXM163856; metacycM:AcDMPT-L-Alanyl-PhsB), C23H39N5O13P2S*2, charge -2, SMILES [*]N[C@@H](COP(=O)([O-])OCC(C)(C)[C@@H](O)C(=O)NCCC(=O)NCCSC(=O)[C@H](C)NC(=O)[C@H](CC[PH](=O)[O-])NC(C)=O)C([*])=O
- ATP (MNXM3; chebi:30616), C10H12N5O13P3, charge -4, SMILES NC1=NC=NC2=C1N=CN2[C@@H]1O[C@H](COP(=O)([O-])OP(=O)([O-])OP(=O)([O-])[O-])[C@@H](O)[C@H]1O
- diphosphate (MNXM11; chebi:33019), HO7P2, charge -3, SMILES [H]OP(=O)([O-])OP(=O)([O-])[O-]
- AMP (MNXM728294; chebi:456215), C10H12N5O7P, charge -2, SMILES NC1=NC=NC2=C1N=CN2[C@@H]1O[C@H](COP(=O)([O-])[O-])[C@@H](O)[C@H]1O

The same reaction in each source database:
- ModelSEED rxn44117: ATP + L-Leucine + AcDMPT-L-Alanyl-PhsB = PPi + AMP + H+
